Reaction: H(+) [side 1] + ADP [side 1] + Gramicidin B [side 1] + phosphate [side 1] = ATP [side 1] + Gramicidin B [side 2] + H2O [side 1]
Mass and charge balanced. Transport between compartments.
Compounds:
- H(+) (MNXM1; mnx:PROTON), H, charge 1, SMILES [H+]
- ADP (MNXM40333; chebi:456216), C10H12N5O10P2, charge -3, SMILES NC1=NC=NC2=C1N=CN2[C@@H]1O[C@H](COP(=O)([O-])OP(=O)([O-])[O-])[C@@H](O)[C@H]1O
- Gramicidin B (MNXM55647; chebi:188873), C97H139N19O17, charge 0, SMILES CC(C)C[C@@H](NC(=O)[C@H](C)NC(=O)CNC(=O)[C@@H](NC=O)C(C)C)C(=O)N[C@@H](C)C(=O)N[C@@H](C(=O)N[C@H](C(=O)N[C@@H](C(=O)N[C@@H](CC1=CNC2=C1C=CC=C2)C(=O)N[C@H](CC(C)C)C(=O)N[C@@H](CC1=CC=CC=C1)C(=O)N[C@H](CC(C)C)C(=O)N[C@@H](CC1=CNC2=C1C=CC=C2)C(=O)N[C@H](CC(C)C)C(=O)N[C@@H](CC1=CNC2=C1C=CC=C2)C(=O)NCCO)C(C)C)C(C)C)C(C)C
- phosphate (MNXM9; chebi:43474), HO4P, charge -2, SMILES [H]OP(=O)([O-])[O-]
- ATP (MNXM3; chebi:30616), C10H12N5O13P3, charge -4, SMILES NC1=NC=NC2=C1N=CN2[C@@H]1O[C@H](COP(=O)([O-])OP(=O)([O-])OP(=O)([O-])[O-])[C@@H](O)[C@H]1O
- H2O (WATER; mnx:WATER), H2O, charge 0, SMILES [H]O[H]

The same reaction in each source database:
- ModelSEED: H2O [inside] + ATP [inside] + gramicidin B [outside] = ADP [inside] + Phosphate [inside] + H+ [inside] + gramicidin B [inside]

Names: oligopeptide-transporting ATPase; 3.6.3.23-RXN.ce.metaexp.CPD-10416_CPD-10416; ATP phosphohydrolase (oligopeptide-importing); oligopeptide permease
EC numbers: 3.6.3.23 (Transferred entry: 7.4.2.6)
Source identifiers: ModelSEED rxn18629
MetaNetX MNXR174942
